Regulon: SO0072 regulon
Organism: Shewanella sp MR-4
Source: RegPrecise 3
Regulator type: Transcription factor
Regulation mode: repressor
Size: 7 genes in 2 operons
Method: comparative genomics reconstruction; positions are relative to the first gene's start codon
Biological process: Hypothetical ABC transporter
Regulator family: GntR/Others
Regulator locus tag: Shewmr4_0075
Regulog: SO0072 - Shewanellaceae

Regulated operons:
- SO0072-SO0073-SO0074. Site: TGTATCAATGTATTAATACA at -34 (score 7.1). Genes: SO0072 (Shewmr4_0075): Transcriptional regulator, GntR family, YtrA subfamily; SO0073 (Shewmr4_0076): ABC transporter, ATP-binding protein; SO0074 (Shewmr4_0077): ABC transporter permease protein.
- PF00561-COG4555-COG1668-SO0068. Site: TGTATTAATACATTGATACA at -78 (score 7.1). Genes: PF00561 (Shewmr4_0074): Hydrolase, alpha/beta hydrolase fold family; COG4555 (Shewmr4_0073): Putative ABC-type Na+ transport system, ATPase component; COG1668 (Shewmr4_0072): Predicted ABC-type Na+ efflux pump, permease component; SO0068 (Shewmr4_0071): hypothetical protein.
